APC truncation mutants have impaired AXIN binding

Organism: Homo sapiens
Source: Reactome R-HSA-5467337

Parent pathway: Signaling by APC mutants

Mutations in the APC tumor suppressor gene are common in colorectal and other cancers and cluster in the central mutation cluster region (MCR) of the gene (Miyoshi et al, 1992; Nagase and Nakamura, 1993; Dihlmann et al, 1999; reviewed in Bienz and Clevers, 2000). These mutations generally result in truncated proteins that destabilize the destruction complex and result in elevated WNT pathway activation (reviewed in Polakis, 2000).
PMID: 8111410, 11057903, 10213492, 10921899, 1338904

Steps:

(1) APC truncation mutants have impaired AXIN binding
The tumor suppressor APC is a central component of the destruction complex that makes direct, functionally important contacts with a number of other destruction complex members, including AXIN, beta-catenin and GSK3 (Behrens et al, 1998; Kishida et al, 1998; Hart et al, 1998; Rubinfeld et al, 1993; Su et al, 1993; Rubinfeld et al, 1996). These protein-protein interactions are critical to APC's role in promoting the proteasome-mediated degradation of beta-catenin, and are abrogated by APC truncations that are common in the vast majority of colorectal cancers (reviewed in Saito-Diaz et al, 2013; Polakis, 2000; Polakis, 2012). Cancer cells with expressing truncated forms of APC have high levels of free beta-catenin and aberrant WNT target gene expression (Morin et al, 1997; Shih et al, 2000; Roh et al, 2001).
Failed reaction: it does not take place, and no products form. Normal inputs: GSK3B + PP2A + AXIN1 + AMER1 + CSNK1A1 + APC truncation mutants
Compartment: cytosol
Where:
  PP2A = complex of PP2A regulatory subunit B56, PP2A-catalytic subunit C, PP2A-subunit A
  PP2A regulatory subunit B56 = any of PPP2R5A, PPP2R5B, PPP2R5D, PPP2R5C, PPP2R5E
  PP2A-catalytic subunit C = any of PPP2CA, PPP2CB
  PP2A-subunit A = any of PPP2R1A, PPP2R1B
  APC truncation mutants = any of APC Q1338*, APC I1417 fs*2, APC G1309Dfs*4, APC R1450*, APC C1410*, APC E1151*, APC E1209*, APC E1284*, APC E1286*, APC E1295*, APC E1306*, APC E1309*, APC E1317*, APC E1322*, APC E1345*, APC E1353*, APC E1374*, APC E1379*, APC E1397*, APC E1408*, APC E1451*, APC E1464*, APC E1536*, APC E1544*, APC E1573*, APC E1577*, APC E941*, APC E984*, APC G1288*, APC G1312*, APC G1357*, APC G1412*, APC K1308*, APC K1310*, APC K1363*, APC K993*, APC L1488*, APC L1564*, APC Q1127*, APC Q1294*, APC Q1303*, APC Q1328*, APC Q1367*, APC Q1378*, APC Q1406*, APC Q1429*, APC Q1469*, APC Q767*, APC Q886*, APC R1114*, APC R1386*, APC R213*, APC R232*, APC R283*, APC R302*, APC R332*, APC R405*, APC R499*, APC R554*, APC R564*, APC R805*, APC R876*, APC S1281*, APC S1282*, APC S1315*, APC S1327*, APC S1344*, APC S1346*, APC S1356*, APC S1392*, APC S1400*, APC S1539*, APC S895*, APC S943*, APC W1049*, APC Y1376*, APC Y935*
  APC I1417 fs*2: with Replacement of residues 1417 to 1417 by L
  APC G1309Dfs*4: with Replacement of residues 1309 to 1311 by DWN
PMID: 8757136, 9601641, 8259519, 9065402, 10921899, 11522655, 8259518, 23256519, 8638126, 22438566, 10749138, 9556553

Participating genes (14): AMER1, APC, AXIN1, CSNK1A1, GSK3B, PPP2CA, PPP2CB, PPP2R1A, PPP2R1B, PPP2R5A, PPP2R5B, PPP2R5C, PPP2R5D, PPP2R5E